L-ascorbate degradation in Salmonella paratyphi A (strain AKU_12601)

Class: Cofactor degradation

Sub-pathway: D-xylulose 5-phosphate from L-ascorbate
Step 1 of 4: Probable L-ascorbate-6-phosphate lactonase UlaG, gene ulaG (SSPA3899), UniProt B5BKK0, EC 3.1.1.-
  L-ascorbate 6-phosphate + H2O = 3-dehydro-L-gulonate 6-phosphate [RHEA:28803]
  Cofactors: a divalent metal cation
  Location: Cytoplasm
  Function: Probably catalyzes the hydrolysis of L-ascorbate-6-P into 3-keto-L-gulonate-6-P. Is essential for L-ascorbate utilization under anaerobic conditions.
  Evidence for the pathway: by sequence model
Step 2 of 4: 3-keto-L-gulonate-6-phosphate decarboxylase UlaD, gene ulaD (SSPA3903), UniProt B5BKK4, EC 4.1.1.85
  3-dehydro-L-gulonate 6-phosphate + H(+) = L-xylulose 5-phosphate + CO2 [RHEA:14353]
  Cofactors: Mg(2+)
  Function: Catalyzes the decarboxylation of 3-keto-L-gulonate-6-P into L-xylulose-5-P. Is involved in the anaerobic L-ascorbate utilization.
  Evidence for the pathway: by sequence model
Step 3 of 4: L-ribulose-5-phosphate 3-epimerase UlaE, gene ulaE (SSPA3904), UniProt B5BKK5, EC 5.1.3.22
  L-ribulose 5-phosphate = L-xylulose 5-phosphate [RHEA:18497]
  Evidence for the pathway: by sequence model
Step 4 of 4: L-ribulose-5-phosphate 4-epimerase UlaF, gene ulaF (SSPA3905), UniProt B5BKK6, EC 5.1.3.4
  L-ribulose 5-phosphate = D-xylulose 5-phosphate [RHEA:22368]
  Cofactors: Zn(2+)
  Evidence for the pathway: by sequence model
